Possible Homo sapiens genes, matched automatically to the figure's text: HEY, SOX9, RUNX2

Caption: The Notch signaling pathway in chondrocytes. When Notch signaling is produced, Notch ligand of adjacent cells bind to Notch receptor, then the receptor is cleaved by γ-secretase to release the NICD. Next, NICD enters the nucleus and interact with RBPjk to induce the target genes expression (Hes and Hey). Afterward, the expression of Sox9 is inhibited, whereas the expression of Runx2 is increased. Besides, Notch also can induce the expression of p57 via BMP/Smad signaling to promote chondrocyte hypertrophy and suppress chondrocyte proliferation.
Paper: Molecular Mechanisms of Chondrocyte Proliferation and Differentiation. Hui Chen, et al. Front Cell Dev Biol. 2021;9:664168. PMC8194090, F7
Pathway figure: Molecular Mechanisms of Chondrocyte Proliferation and Differentiation
